Proposed integrated model for local water transport inhibition by activation of P2Y2 and adenosine A1 receptors (A1R) in inner medullary collecting duct principal cell
ATP and adenosine in the local regulation of water transport and homeostasis by the kidney. Timo Rieg, et al. Am J Physiol Regul Integr Comp Physiol. 2009 Feb;296(2):R419-R427. PMC2643977, F4

Proposed integrated model for local water transport inhibition by activation of P2Y2 and adenosine A1 receptors (A1R) in inner medullary collecting duct principal cell. Activation of vasopressin V2 receptors (V2R) by arginine-vasopressin (AVP) stimulates aquaporin-2 (AQP2)-mediated water flux, which increases cell volume. The latter increases basolateral and apical release of ATP (and potentially UTP?) by unknown mechanism. Basolateral water exit is mediated by constitutively expressed aquaporin-4 (AQP4) and AVP-regulated aquaporin-3 (AQP3) water channels. Urea transporters UT-A1 and UT-A3 play key roles in the urinary concentrating mechanism and fluid homeostasis; both are regulated by AVP. P2Y2 receptor activation may inhibit water reabsorption by (I) stimulation of volume-regulatory K+ channels, and (II) inhibition of protein kinase A (PKA). ATP may also be broken down to adenosine (Ado). Alternative sources of extracellular Ado are the extracellular cAMP-Ado pathway (conversion by extracellular phosphodiesterase, ePDE, and ecto-5′-nucleotidase) or transport mediated by equilibrative nucleoside transporter (ENT). To which extent extracellular ATP is degraded by ectonucleotidases to ADP, AMP, and Ado at the luminal (not shown) and basolateral surface is unclear. Activation of A1R and P2Y2 receptors inhibits AVP-stimulated water flux, which helps to normalize cell volume and accelerates the excretion of free water in response to water loading before circulating AVP levels fall. AC, adenylyl cyclase; AQP-3, -4, aquaporin-3, -4; CNT, concentrative nucleoside transporter; COX-1, cyclooxygenase 1; DAG, diacylglycerol; P, phosphorylation. See also text for details.

Candidate Mus musculus genes, from OCR of the figure and alias matching: Aqp2, Ado, Ar, Aqp4, Avp
